3(1)-hydroxy-L-isoleucine (cpd38893) in ModelSEED biochemistry

formula C6H13NO3, charge 0; SMILES CC[C@H](CO)[C@H]([NH3+])C(=O)[O-]; InChIKey FBQPPRTWSNHYNZ-UHNVWZDZSA-N

Synonyms: 31-hydroxy-L-isoleucine

MetaCyc CPD-22982; ChEBI 149627

Formed in:
- O2 + 2-Oxoglutarate + L-Isoleucine => CO2 + Succinate + 3(1)-hydroxy-L-isoleucine (rxn55551)
Consumed in:
- O2 + 2-Oxoglutarate + 3(1)-hydroxy-L-isoleucine => CO2 + Succinate + (4S)-3(1),4-dihydroxy-L-isoleucine (rxn55552)